Pathway: Antibiotic biosynthesis
Organism: Streptomyces ravidus

Class: Antibiotic biosynthesis

Member: dTDP-3-amino-3,6-dideoxy-alpha-D-galactopyranose transaminase, gene ravAMT, UniProt D1H0I5, EC 2.6.1.90
  dTDP-3-dehydro-6-deoxy-alpha-D-galactose + L-glutamate => dTDP-3-amino-3,6-dideoxy-alpha-D-galactopyranose + 2-oxoglutarate [RHEA:31619] PMID:21264378
  Cofactors: pyridoxal 5'-phosphate
  Evidence for the pathway: experimental (PMID:21264378, PMID:20140934)
Member: Glucose-1-phosphate thymidylyltransferase, gene ravD, UniProt D1H0J0, EC 2.7.7.24
  dTTP + alpha-D-glucose 1-phosphate + H(+) => dTDP-alpha-D-glucose + diphosphate [RHEA:15225] PMID:21264378
  Cofactors: Mg(2+)
  Function: Transferase involved in the biosynthesis of dTDP-D-ravidosamine, the amino sugar moiety of the antitumor antibiotic ravidomycin V (PubMed:21264378). It catalyzes the formation of dTDP-D-glucose from D-glucose-1-phosphate and dTTP (PubMed:21264378). Shows only weak activity with ATP, UTP, GTP or CTP as substrates (PubMed:21264378).
  Evidence for the pathway: experimental (PMID:21264378, PMID:20140934)
Member: dTDP-glucose 4,6-dehydratase, gene ravE, UniProt D1H0J1, EC 4.2.1.46
  dTDP-alpha-D-glucose => dTDP-4-dehydro-6-deoxy-alpha-D-glucose + H2O [RHEA:17221] PMID:21264378
  Cofactors: NAD(+)
  Function: Dehydratase involved in the biosynthesis of dTDP-D-ravidosamine, the amino sugar moiety of the antitumor antibiotic ravidomycin V (PubMed:21264378). It catalyzes the conversion of dTDP-D-glucose to dTDP-4-keto-6-deoxy-D-glucose (PubMed:21264378).
  Evidence for the pathway: experimental (PMID:21264378, PMID:20140934)
Member: dTDP-4-oxo-6-deoxy-alpha-D-glucose-3,4-oxoisomerase, gene ravIM, UniProt D1H0I6, EC 5.3.2.3
  dTDP-4-dehydro-6-deoxy-alpha-D-glucose => dTDP-3-dehydro-6-deoxy-alpha-D-galactose [RHEA:31835] PMID:21264378
  Function: Isomerase involved in the biosynthesis of dTDP-D-ravidosamine, the amino sugar moiety of the antitumor antibiotic ravidomycin V (PubMed:21264378). It catalyzes the isomerization of dTDP-4-keto-6-deoxy-D-glucose to dTDP-3-keto-6-deoxy-D-galactose (PubMed:21264378).
  Evidence for the pathway: experimental (PMID:21264378, PMID:20140934)
Member: dTDP-3-amino-3,6-dideoxy-alpha-D-galactopyranose N,N-dimethyltransferase, gene ravNMT, UniProt D1H0I7, EC 2.1.1.236
  dTDP-3-amino-3,6-dideoxy-alpha-D-galactopyranose + 2 S-adenosyl-L-methionine => dTDP-D-ravidosamine + 2 S-adenosyl-L-homocysteine + 2 H(+) [RHEA:31615] PMID:21264378
  Evidence for the pathway: experimental (PMID:21264378, PMID:20140934)
